MNXR122950: RXN-9717.c

Reaction: UDP (MNXM1102128) + H(+) (MNXM1) + isovitexin 2''-O-rhamnoside (MNXM732028) = UDP-beta-L-rhamnose (MNXM1104675) + isovitexin (MNXM732874)
Mass and charge balanced.
EC numbers: 2.4.1

The same reaction in each source database:
- MetaCyc RXN-9717: UDP-beta-L-rhamnose + isovitexin => isovitexin 2''-O-rhamnoside + UDP + H+
- ModelSEED rxn25785 (RXN-9717.c): Isovitexin + UDP-L-rhamnose = UDP + isovitexin 2''-O-rhamnoside
